EC 1.14.19.3: acyl-CoA 6-desaturase (BRENDA) (part 3 of 4)
Reaction: alpha-linolenoyl-CoA + 2 ferrocytochrome b5 + O2 + 2 H+ = stearidonoyl-CoA + 2 ferricytochrome b5 + 2 H2O

Protein in Echium amoenum: d6-des (D2KP14) [Shokri 2014]
Natural substrates and products in Echium amoenum: alpha-linolenoyl-CoA + 2 ferrocytochrome b5 + O2 + 2 H+ -> stearidonoyl-CoA + 2 ferricytochrome b5 + 2 H2O [Shokri 2014]; linoleoyl-CoA + 2 ferrocytochrome b5 + O2 + 2 H+ -> gamma-linolenoyl-CoA + 2 ferricytochrome b5 + 2 H2O [Shokri 2014]
Cofactors in Echium amoenum: cytochrome b5 (the enzyme contains a cytochrome b5 domain and three conserved histidine-rich motifs) [Shokri 2014]
Function in Echium amoenum: evolution (weak activity and different secondary structure of delta-6 desaturase (D6DES) in Echium amoenum compared with D6DESs of other species) [Shokri 2014]; analysis of functional sites and substrate binding motifs of D6DES enzyme, overview [Shokri 2014]; physiological function (D6DES enzyme is responsible for converting linoleic acid and alpha-linolenic acid to gamma-linolenoic acid and stearidonic acid) [Shokri 2014]
Source tissue in Echium amoenum: seed [Shokri 2014]
Subunits in Echium amoenum: secondary structure of the enzyme deduced from its primary structure using computational simulation [Shokri 2014]
Cloning in Echium amoenum: gene d6-des, DNA and amino acid sequence determination and analysis, sequence comparisons [Shokri 2014]
Names used in Echium amoenum: d6-des [Shokri 2014]; D6Des [Shokri 2014]; DELTA-6 desaturase [Shokri 2014]; EaD6DES [Shokri 2014]

Protein in Borago officinalis: common borage [Griffiths 1988]; studied in [Eckert 2006]; O04353 [Chen 2011]
Natural substrates and products in Borago officinalis: linoleic acid + AH2 + O2 -> gamma-linolenic acid + A + H2O [Griffiths 1988]
Substrates and products in Borago officinalis: linoleoyl phosphatidylcholine + AH2 + O2 -> gamma-linolenoylphosphatidylcholine + A + H2O [Griffiths 1988]; octadeca-9,12-dienoic acid + AH2 + O2 -> gamma-linolenic acid + A + H2O [Griffiths 1988]; linoleic acid + AH2 + O2 -> gamma-linolenic acid + A + H2O [Chen 2011]
Localisation in Borago officinalis: microsome (membrane) [Griffiths 1988]
Source tissue in Borago officinalis: cotyledon [Griffiths 1988]; seed [Griffiths 1988]
Cloning in Borago officinalis: transformed into Agrobacterium tumefaciens and expressed in Glycine max [Eckert 2006]; expressed in HEK-293 cells [Chen 2011]
Names used in Borago officinalis: DELTA6-desaturase [Chen 2011]

Protein in Perca fluviatilis: A0A0A1E9M5 [Geay 2016]
Cofactors in Perca fluviatilis: cytochrome b5 (the enzyme contains an N-terminal cytochrome b5 domain with the HPGG motif) [Geay 2016]
Function in Perca fluviatilis: metabolism (the enzyme seems to be a rate-limiting enzyme of the long-chain polyunsaturated fatty acids (LC-PUFAs) biosynthesis) [Geay 2016]; the enzyme sequence displays the typical structure of microsomal FADS2 including two transmembrane domains and an N-terminal cytochrome b5 domain with the HPGG motif [Geay 2016]
Localisation in Perca fluviatilis: microsome (the enzyme contains two transmembrane domains) [Geay 2016]
Source tissue in Perca fluviatilis: brain [Geay 2016]; intestine [Geay 2016]; liver [Geay 2016]; the fads2 transcript is mainly expressed in the liver and intestine and exhibits a typical gene expression pattern of freshwater species while fads2-AS1 and fads2-AS2 genes are highly expressed in the brain, followed by the liver and intestine, quantitative real-time PCR expression analysis [Geay 2016]
Cloning in Perca fluviatilis: gene fads2, DNA and amino acid sequence determination and analysis, cloning of two alternative splicing transcripts named fads2-AS1 and fads2-AS2, quantitative real-time PCR expression analysis, recombinant expression in yeast, which shows fully functional DELTA6 desaturation activity toward C18 polyunsaturated fatty acid substrates, without residual DELTA5 and DELTA8 desaturase activities [Geay 2016]
Names used in Perca fluviatilis: DELTA6 fatty acid desaturase [Geay 2016]; FADS2 [Geay 2016]; fatty acid desaturase 2 [Geay 2016]

Protein in Scophthalmus maximus: studied in [Zheng 2004]; Fadsd6 (Q6QDP0) [Vagner 2011]
Natural substrates and products in Scophthalmus maximus: alpha-linolenic acid + AH2 + O2 -> octadec-6,9,12,15-tetraenoic acid + A + 2 H2O (the enzyme is responsible for the first and rate-limiting step in biosynthesis of highly unsaturated fatty acids) [Zheng 2004]; linoleic acid + AH2 + O2 -> gamma-linolenic acid + A + H2O (the enzyme is responsible for the first and rate-limiting step in biosynthesis of highly unsaturated fatty acids) [Zheng 2004]
Substrates and products in Scophthalmus maximus: alpha-linolenic acid + AH2 + O2 -> octadec-6,9,12,15-tetraenoic acid + A + 2 H2O (conversion rate: 59.5) [Zheng 2004]; linoleic acid + AH2 + O2 -> gamma-linolenic acid + A + H2O (conversion rate: 31.2) [Zheng 2004]
Function in Scophthalmus maximus: comparison of seawater and freshwater fish desaturated fatty acid contents, expression profiles and substrate specificities, overview [Vagner 2011]; physiological function (mechanisms involved in the nutritional modulation of DELTA6D, overview) [Vagner 2011]
Source tissue in Scophthalmus maximus: liver [Zheng 2004]
Cloning in Scophthalmus maximus: expression in Saccharomyces cerevisaiae [Zheng 2004]
Names used in Scophthalmus maximus: DELTA6 fatty acid desaturase [Zheng 2004]; DELTA-6 desaturase [Vagner 2011]

Protein in Mus musculus: studied in [Williard 2001, Sayanova 2012]; Fads2 (F2WWK6) [Lopez-Vicario 2014]
Natural substrates and products in Mus musculus: linoleic acid + AH2 + O2 -> gamma-linolenic acid + A + H2O (DELTA6-desaturase reaction is the rate-limiting step in the conversion of linoleic acid and alpha linoleic acids to the longer, more highly unsaturated members of the n-6 and n-3 polyunsaturated fatty acids, metabolic pathway in mammalian cells) [Williard 2001]; alpha-linolenoyl-CoA + ferrocytochrome b5 + O2 + H+ -> stearidonoyl-CoA + ferricytochrome b5 + H2O [Sayanova 2012]; linoleoyl-CoA + ferrocytochrome b5 + O2 + H+ -> gamma-linolenoyl-CoA + ferricytochrome b5 + H2O [Sayanova 2012]
Cofactors in Mus musculus: cytochrome b5 [Sayanova 2012]
Inhibitors (-) in Mus musculus: CP-24879 (the combined DELTA5 desaturase/DELTA6 desaturase inhibitor significantly reduces intracellular lipid accumulation and inflammatory injury in hepatocytes) [Lopez-Vicario 2014]
Source tissue in Mus musculus: liver (increased expression of DELTA5 desaturase and DELTA6 desaturase at both mRNA and protein level are confirmed in livers from mice with high-fat diet-induced obesity and non-alcoholic steatohepatitis (NASH)) [Lopez-Vicario 2014]
Cloning in Mus musculus: expressed in Camelina sativa [Sayanova 2012]
Names used in Mus musculus: acyl-CoA-dependent DELTA6-desaturase [Sayanova 2012]; DELTA6-desaturase [Sayanova 2012]

Protein in Ostreococcus tauri: OT_ostta13g01040 (Q4JDG7) [Domergue 2005]; studied in [Sayanova 2012]
Natural substrates and products in Ostreococcus tauri: alpha-linolenoyl-CoA + ferrocytochrome b5 + O2 + H+ -> stearidonoyl-CoA + ferricytochrome b5 + H2O [Domergue 2005, Sayanova 2012]; linoleoyl-CoA + ferrocytochrome b5 + O2 + H+ -> gamma-linolenoyl-CoA + ferricytochrome b5 + H2O [Sayanova 2012]
Cofactors in Ostreococcus tauri: cytochrome b5 [Domergue 2005, Sayanova 2012]
Cloning in Ostreococcus tauri: expressed in Saccharomyces cerevisiae strain InvSc1 [Domergue 2005]; expression in Saccharomyces cerevisiae [Domergue 2005]; expressed in Camelina sativa [Sayanova 2012]
Names used in Ostreococcus tauri: acyl-CoA DELTA6-desaturase [Domergue 2005]; acyl-CoA-dependent DELTA6-desaturase [Sayanova 2012]; DELTA6-desaturase [Sayanova 2012]

Protein in Cyprinus carpio: Fadsd6 (Q9DEX6) [Zheng 2004, Vagner 2011]
Natural substrates and products in Cyprinus carpio: alpha-linolenic acid + AH2 + O2 -> octadec-6,9,12,15-tetraenoic acid + A + 2 H2O (the enzyme is responsible for the first and rate-limiting step in biosynthesis of highly unsaturated fatty acids) [Zheng 2004]; linoleic acid + AH2 + O2 -> gamma-linolenic acid + A + H2O (the enzyme is responsible for the first and rate-limiting step in biosynthesis of highly unsaturated fatty acids) [Zheng 2004]
Substrates and products in Cyprinus carpio: alpha-linolenic acid + AH2 + O2 -> octadec-6,9,12,15-tetraenoic acid + A + 2 H2O (conversion rate: 7.0) [Zheng 2004]; linoleic acid + AH2 + O2 -> gamma-linolenic acid + A + H2O (conversion rate: 1.5) [Zheng 2004]
Function in Cyprinus carpio: comparison of seawater and freshwater fish desaturated fatty acid contents, expression profiles and substrate specificities, overview [Vagner 2011]; physiological function (mechanisms involved in the nutritional modulation of DELTA6D, overview) [Vagner 2011]
Source tissue in Cyprinus carpio: liver [Zheng 2004]
Cloning in Cyprinus carpio: expression in Saccharomyces cerevisaiae [Zheng 2004]
Names used in Cyprinus carpio: DELTA6 fatty acid desaturase [Zheng 2004]; DELTA-6 desaturase [Vagner 2011]

Protein in Oreochromis niloticus: studied in [Tanomman 2013]
Substrates and products in Oreochromis niloticus: gamma-linoleic acid + AH2 + O2 -> gamma-linolenic acid + A + H2O (39% conversion efficiency) [Tanomman 2013]; gamma-linolenic acid methyl ester + O2 -> ? (7% conversion efficiency) [Tanomman 2013]
Source tissue in Oreochromis niloticus: brain [Tanomman 2013]; egg [Tanomman 2013]; embryo [Tanomman 2013]; liver [Tanomman 2013]; testis [Tanomman 2013]
Cloning in Oreochromis niloticus: expressed in Saccharomyces cerevisiae [Tanomman 2013]
Names used in Oreochromis niloticus: FADS2 [Tanomman 2013]; fatty acid delta-6 desaturase [Tanomman 2013]

Protein in Oncorhynchus mykiss: FD6D (Q98SW7) [Zheng 2004, Vagner 2011]
Natural substrates and products in Oncorhynchus mykiss: alpha-linolenic acid + AH2 + O2 -> octadec-6,9,12,15-tetraenoic acid + A + 2 H2O (the enzyme is responsible for the first and rate-limiting step in biosynthesis of highly unsaturated fatty acids) [Zheng 2004]; linoleic acid + AH2 + O2 -> gamma-linolenic acid + A + H2O (the enzyme is responsible for the first and rate-limiting step in biosynthesis of highly unsaturated fatty acids) [Zheng 2004]
Substrates and products in Oncorhynchus mykiss: alpha-linolenic acid + AH2 + O2 -> octadec-6,9,12,15-tetraenoic acid + A + 2 H2O (conversion rate: 31.5) [Zheng 2004]; linoleic acid + AH2 + O2 -> gamma-linolenic acid + A + H2O (conversion rate: 3.6) [Zheng 2004]
Function in Oncorhynchus mykiss: comparison of seawater and freshwater fish desaturated fatty acid comtents, expression profiles and substrate specificities, overview [Vagner 2011]; physiological function (mechanisms involved in the nutritional modulation of DELTA6D, overview) [Vagner 2011]
Cloning in Oncorhynchus mykiss: expression in Saccharomyces cerevisaiae [Zheng 2004]
Names used in Oncorhynchus mykiss: DELTA6 fatty acid desaturase [Zheng 2004]; DELTA-6 desaturase [Vagner 2011]

Protein in Sparus aurata: FD6D (Q8AY64) [Zheng 2004, Vagner 2011]
Natural substrates and products in Sparus aurata: alpha-linolenic acid + AH2 + O2 -> octadec-6,9,12,15-tetraenoic acid + A + 2 H2O (the enzyme is responsible for the first and rate-limiting step in biosynthesis of highly unsaturated fatty acids) [Zheng 2004]; linoleic acid + AH2 + O2 -> gamma-linolenic acid + A + H2O (the enzyme is responsible for the first and rate-limiting step in biosynthesis of highly unsaturated fatty acids) [Zheng 2004]
Substrates and products in Sparus aurata: alpha-linolenic acid + AH2 + O2 -> octadec-6,9,12,15-tetraenoic acid + A + 2 H2O (conversion rate: 23.1) [Zheng 2004]; linoleic acid + AH2 + O2 -> gamma-linolenic acid + A + H2O (conversion rate: 12.2) [Zheng 2004]
Function in Sparus aurata: comparison of seawater and freshwater fish desaturated fatty acid contents, expression profiles and substrate specificities, overview [Vagner 2011]; physiological function (mechanisms involved in the nutritional modulation of DELTA6D, overview) [Vagner 2011]
Cloning in Sparus aurata: expression in Saccharomyces cerevisaiae [Zheng 2004]
Names used in Sparus aurata: DELTA6 fatty acid desaturase [Zheng 2004]; DELTA-6 desaturase [Vagner 2011]

Protein in Oenothera biennis: D6DES (E1U2Q3) (gene ObD6Des) [Huang 2010]
Natural substrates and products in Oenothera biennis: alpha-linoleoyl-CoA + AH2 + O2 -> stearidonoyl-CoA + A + 2 H2O [Huang 2010]; linoleoyl-CoA + AH2 + O2 -> gamma-linolenoyl-CoA + A + 2 H2O [Huang 2010]
Cofactors in Oenothera biennis: cytochrome b5 (binds at the N-terminus of the enzyme) [Huang 2010]
Function in Oenothera biennis: physiological function (fatty acid DELTA6-desaturase is the essential enzyme for polyunsaturated fatty acids biosynthesis and is responsible for the first step by converting linoleic acid to gamma-linolenoyl-CoA, and alpha-linolenic acid to stearidonic acid) [Huang 2010]
Subunits in Oenothera biennis: the enzyme sequence comprises the characteristics of membrane-bound desaturases, including three conserved histidine-rich motifs, hydropathy profile, and a cytochrome b5 domain at the N-terminus, overview [Huang 2010]
Cloning in Oenothera biennis: gene ObD6Des, DNA and amino acid sequence determination and analysis, sequence comparisons, functional expression in Saccharomyces cerevisiae strain W303-a [Huang 2010]
Application in Oenothera biennis: synthesis (Oenothera biennis is grown commercially for gamma-linolenic acid production by the fatty acid DELTA6-desaturase enzymatic reaction) [Huang 2010]
Names used in Oenothera biennis: D6Des [Huang 2010]; fatty acid DELTA6-desaturase [Huang 2010]

Protein in Dicentrarchus labrax: FaDsD (B2ZE91) [Vagner 2011]; FADS2 (B1PJR8), FaDsD (B2ZE91) (FADS2 (B1PJR8): DELTA6-desaturase D6D-V; contains several DELTA6-desaturase splicing variants; FaDsD (B2ZE91): DELTA6-desaturase D6D; contains several DELTA6-desaturase splicing variants) [Santigosa 2011]
Function in Dicentrarchus labrax: comparison of seawater and freshwater fish desaturated fatty acid contents, expression profiles and substrate specificities, overview [Vagner 2011]; physiological function (mechanisms involved in the nutritional modulation of DELTA6D, overview) [Vagner 2011]
Cloning in Dicentrarchus labrax: D6D, DNA and amino acid sequence determination and analysis, sequence comparisons and phylogenetic analysis [Santigosa 2011]; D6D-V, DNA and amino acid sequence determination and analysis, sequence comparisons and phylogenetic analysis [Santigosa 2011]
Names used in Dicentrarchus labrax: DELTA-6 desaturase [Vagner 2011]; D6D [Santigosa 2011]; DELTA6-desaturase [Santigosa 2011]

Protein in Muraenesox cinereus: K9L0F6 [Kim 2013b]
Substrates and products in Muraenesox cinereus: alpha-linolenic acid + AH2 + O2 -> stearidonic acid + A + 2 H2O (conversion rates of 45.9%) [Kim 2013b]; linoleic acid + AH2 + O2 -> gamma-linolenic acid + A + H2O (conversion rates of 14.2%) [Kim 2013b]
Function in Muraenesox cinereus: metabolism (delta 6-desaturase involved in very-long-chain polyunsaturated fatty acid synthesis) [Kim 2013b]
Source tissue in Muraenesox cinereus: liver [Kim 2013b]
Cloning in Muraenesox cinereus: expressed in Saccharomyces cerevisiae strain InvSc1 [Kim 2013b]
Names used in Muraenesox cinereus: D6Des [Kim 2013b]; DELTA 6-desaturase [Kim 2013b]; delta 6-fatty acid desaturase [Kim 2013b]

Protein in Linum usitatissimum: linseed, cultivar Punjab [Browse 1981]
Natural substrates and products in Linum usitatissimum: linoleic acid + AH2 + O2 -> gamma-linolenic acid + A + H2O [Browse 1981]
Substrates and products in Linum usitatissimum: octadeca-9,12-dienoic acid + AH2 + O2 -> gamma-linolenic acid + A + H2O [Browse 1981]
Activators (+) in Linum usitatissimum: catalase (EC 1.11.1.6) [Browse 1981]
Localisation in Linum usitatissimum: microsome [Browse 1981]
Source tissue in Linum usitatissimum: cotyledon [Browse 1981]; leaf [Browse 1981]; seed [Browse 1981]

Protein in Arabidopsis thaliana: Heynh [Norman 1991]
Natural substrates and products in Arabidopsis thaliana: linoleic acid + AH2 + O2 -> gamma-linolenic acid + A + H2O [Norman 1991]
Substrates and products in Arabidopsis thaliana: monogalactosydiacylglycerol + AH2 + O2 -> ? + A + H2O [Norman 1991]; octadeca-9,12-dienoic acid + AH2 + O2 -> gamma-linolenic acid + A + H2O [Norman 1991]
Activators (+) in Arabidopsis thaliana: catalase (activity stabilized by addition) [Norman 1991]
Inhibitors (-) in Arabidopsis thaliana: 4-chloro-5-dimethylamino-2-phenyl-3(2H)-pyridazinone (BASF 13-338, San 9785, herbicide known to reduce levels of linolenic acid, inhibits in vitro desaturation of fatty acids) [Norman 1991]
Localisation in Arabidopsis thaliana: chloroplast [Norman 1991]
Source tissue in Arabidopsis thaliana: leaf [Norman 1991]

Protein in Primula farinosa: Q84KG8 (Q84KG8: DELTA6-desaturase) [Sayanova 2003]
Natural substrates and products in Primula farinosa: fatty acid DELTA6-desaturation is the first commited step in C20 polyunsaturated fatty acid biosynthesis [Sayanova 2003]
Substrates and products in Primula farinosa: alpha-linolenic acid + AH2 + O2 -> ? (preferred substrate) [Sayanova 2003]; alpha-linolenic acid + AH2 + O2 -> (6Z,9Z,12Z,15Z)-octadeca-6,9,12,15-tetraenoic acid + A + 2 H2O (preferred substrate) [Sayanova 2003]; linoleic acid + AH2 + O2 -> gamma-linolenic acid + A + H2O [Sayanova 2003]; linoleic acid + AH2 + O2 -> ? [Sayanova 2003]
Cloning in Primula farinosa: expression in Saccharomyces cerevisiae [Sayanova 2003]
Names used in Primula farinosa: fatty acid DELTA 6-desaturase [Sayanova 2003]

Protein in Amylomyces rouxii: studied in [Na-Ranong 2005]
Substrates and products in Amylomyces rouxii: alpha-linolenic acid + AH2 + O2 -> stearidonic acid + A + 2 H2O (conversion rate is 19%) [Na-Ranong 2005]; heptadec-9-enoic acid + AH2 + O2 -> heptadec-6,9-dienoic acid + A + H2O (conversion rate is 17%) [Na-Ranong 2005]; low activity with C15:1DELTA9 fatty acid and C16:1DELTA9 fatty acid [Na-Ranong 2005]; octadec-9,12-dienoic acid + AH2 + O2 -> octadec-6,9,12-trienoic acid + A + H2O (conversion rate is 11.5%) [Na-Ranong 2005]; octadec-9-enoic acid + AH2 + O2 -> octadec-6,9-dienoic acid + A + H2O (conversion rate is 19.1%) [Na-Ranong 2005]
Cloning in Amylomyces rouxii: expression in Saccharomyces cerevisiae [Na-Ranong 2005]
Names used in Amylomyces rouxii: DELTA6-fatty acid desaturase [Na-Ranong 2005]

Protein in Mucor sp.: B3GQC8 [Jiang 2017]
Natural substrates and products in Mucor sp.: linoleoyl-CoA + 2 ferrocytochrome b5 + O2 + 2 H+ -> gamma-linolenoyl-CoA + 2 ferricytochrome b5 + 2 H2O [Jiang 2017]
Cofactors in Mucor sp.: cytochrome b5 [Jiang 2017]
Localisation in Mucor sp.: membrane (the enzyme contains three presumptive transmembrane regions located at regions of 194-216, 249-266 and 360-382 bp) [Jiang 2017]
Variants in Mucor sp.: generation of a series deletion analysis of the promoter suggesting that the sequence between -919 to -784 bp (relative to start site), termed eMd6, is the key factor for high activity of DELTA6-desaturase. Deletion of sequence between -919 and -784 bp (pYD6784-Md6), that contains three TATA boxes, a CREB1 site, and a potential promoter region, significantly reduces DELTA6-desaturase activity to 77% that of pYD6919-Md6. Further deletion of sequence from -644 to -434 bp (pYD6434-Md6), -434 to -121 (pYD6121-Md6) significantly reduces Md6 promoter activity to less than 40 and 13% that of the predecessor [Jiang 2017]
Cloning in Mucor sp.: gene Md6, DNA and amino acid sequence determination and analysis, Md6 promoter analysis in the 5'-upstream sequence, gene Md6 contains several eukaryotic fundamental transcription regulatory elements, sequence comparisons, functional recombinant expression in Saccharomyces cerevisiae strain INVSc1, the enzyme expression renders the yeast cells capable of converting linolenic acid to gamma-linolenic acid. The activity of DELTA6-desaturase increases by 2.8fold and 2.5fold when the mutant eMd6 sequence is placed upstream of -434 with forward or reverse orientations, respectively. The wild-type promoter of Md6 from Mucor sp. is a very strong promoter for DELTA6-desaturase and the sequence between -919 to -784 bp is an enhancer for DELTA6-desaturase activity [Jiang 2017]
Names used in Mucor sp.: DELTA6-fatty acid desaturase [Jiang 2017]; Md6 [Jiang 2017]

Protein in Micromonas pusilla CCMP 1545: A0A172SZR2 [Shi 2015]; FAD6 (C1MKR5) [Shi 2016]
Natural substrates and products in Micromonas pusilla CCMP 1545: alpha-linolenoyl-CoA + 2 ferrocytochrome b5 + O2 + 2 H+ -> stearidonoyl-CoA + 2 ferricytochrome b5 + 2 H2O [Shi 2015]; linoleoyl-CoA + 2 ferrocytochrome b5 + O2 + 2 H+ -> gamma-linolenoyl-CoA + 2 ferricytochrome b5 + 2 H2O [Shi 2015, Shi 2016]; delta 6 desaturase (FADS6) is a key bifunctional enzyme desaturating linoleic acid or alpha-linolenic acid, analysis of the molecular mechanism of substrate specificity, overview [Shi 2015]; alpha-linolenoyl-CoA + 2 ferrocytochrome b5 + O2 + 2 H+ -> stearidonoyl-CoA + 2 ferricytochrome b5 + 2 H2O (preferred substrate) [Shi 2016]
Substrates and products in Micromonas pusilla CCMP 1545: alpha-linolenoyl-CoA + 2 ferrocytochrome b5 + O2 + 2 H+ -> stearidonoyl-CoA + 2 ferricytochrome b5 + 2 H2O (preferred substrate) [Shi 2015]; the enzyme MpFADS6 shows a substrate preference for alpha-linolenoyl-CoA, sequences between the histidine boxes I and II plays a pivotal role in substrate preference, mutational analysis, substrate specificities of wild-type and mutant enzymes, overview. MpFADS6 has a preference for the alpha-linolenoyl-CoA substrate with a 66.5% conversion rate [Shi 2015]

Protein in Mortierella alpina ATCC 32222: Q70BL2 [Shi 2015, Shi 2016]
Natural substrates and products in Mortierella alpina ATCC 32222: alpha-linolenoyl-CoA + 2 ferrocytochrome b5 + O2 + 2 H+ -> stearidonoyl-CoA + 2 ferricytochrome b5 + 2 H2O [Shi 2015, Shi 2016]; linoleoyl-CoA + 2 ferrocytochrome b5 + O2 + 2 H+ -> gamma-linolenoyl-CoA + 2 ferricytochrome b5 + 2 H2O [Shi 2015]; delta 6 desaturase (FADS6) is a key bifunctional enzyme desaturating linoleic acid or alpha-linolenic acid, analysis of the molecular mechanism of substrate specificity, overview [Shi 2015]; linoleoyl-CoA + 2 ferrocytochrome b5 + O2 + 2 H+ -> gamma-linolenoyl-CoA + 2 ferricytochrome b5 + 2 H2O (preferred substrate) [Shi 2016]; polyunsaturated fatty acid profiles in Mortierella alpina, the lipids are synthesized mainly via the omega6 pathway and rarely via the omega3 pathway and as a result contain low alpha-linolenoyl-CoA and eicosapentaenoic acid levels [Shi 2016]
Substrates and products in Mortierella alpina ATCC 32222: linoleoyl-CoA + 2 ferrocytochrome b5 + O2 + 2 H+ -> gamma-linolenoyl-CoA + 2 ferricytochrome b5 + 2 H2O (preferred substrate) [Shi 2015]; the enzyme MaFADS6-I shows a substrate preference for linoleoyl-CoA, sequences between the histidine boxes I and II plays a pivotal role in substrate preference, mutational analysis, substrate specificities of wild-type and mutant enzymes, overview. When a single substrate is added, linoleoyl-CoA and alpha-linolenoyl-CoA are catalyzed by MaFADS6 with conversion rates of 45.6% and 19.6%, respectively. When linoleoyl-CoA and alpha-linolenoyl-CoA are added at the same time, the linoleoyl-CoA conversion rate reaches 58.4%, but alpha-linolenoyl-CoA conversion decreases to 2.0% [Shi 2015]

Protein in Glycine max: soybean, cv Tracy [Norman 1991]
Natural substrates and products in Glycine max: linoleic acid + AH2 + O2 -> gamma-linolenic acid + A + H2O [Norman 1991]
Substrates and products in Glycine max: octadeca-9,12-dienoic acid + AH2 + O2 -> gamma-linolenic acid + A + H2O [Norman 1991]
Activators (+) in Glycine max: catalase (activity stabilized by addition) [Norman 1991]
Inhibitors (-) in Glycine max: 4-chloro-5-dimethylamino-2-phenyl-3(2H)-pyridazinone (BASF 13-338, San 9785, herbicide known to reduce levels of linolenic acid, inhibits in vitro desaturation of fatty acids) [Norman 1991]
Localisation in Glycine max: chloroplast [Norman 1991]
Source tissue in Glycine max: leaf [Norman 1991]

Protein in Thamnidium elegans: Q58KB0 [Wang 2007]
Substrates and products in Thamnidium elegans: linoleic acid + AH2 + O2 -> gamma-linolenic acid + A + H2O [Wang 2007]
Source tissue in Thamnidium elegans: mycelium [Wang 2007]
Subunits in Thamnidium elegans: the enzyme structure shows three conserved histidine-rich motifs and two hydrophobic domains, a cytochrome b5-like domain is observed at the N-terminus [Wang 2007]
Cloning in Thamnidium elegans: expressed in Pichia pastoris GS115 [Wang 2007]; phylogenetic tree, expression in Pichia pastoris GS115, molecular mechanisms underlying the elevated expression of fatty acid desaturases induced by a decrease in the environmental temperature [Wang 2007]
Names used in Thamnidium elegans: delta 6-fatty acid desaturase [Wang 2007]

Protein in Cunninghamella echinulata: Q3LU33 [Wan 2009]
Substrates and products in Cunninghamella echinulata: linoleic acid + AH2 + O2 -> gamma-linolenic acid + A + H2O [Wan 2009]
Cofactors in Cunninghamella echinulata: cytochrome b5 (contains a cytochrome b5 heme-binding domain) [Wan 2009]; heme (contains a cytochrome b5 heme-binding domain) [Wan 2009]
Molecular weight in Cunninghamella echinulata: 52000 Da (calculated from amino acid sequence) [Wan 2009]
Cloning in Cunninghamella echinulata: expressed in Pichia pastoris strain GS115 [Wan 2009]
Names used in Cunninghamella echinulata: delta-6 fatty acid desaturase [Wan 2009]

Protein in Rattus norvegicus Sprague-Dawley: studied in [D'Andrea 2002]
Natural substrates and products in Rattus norvegicus Sprague-Dawley: linoleic acid + AH2 + O2 -> gamma-linolenic acid + A + H2O [D'Andrea 2002]
Substrates and products in Rattus norvegicus Sprague-Dawley: 24-carbon fatty acid + AH2 + O2 -> ? + A + H2O [D'Andrea 2002]; alpha-linolenic acid + AH2 + O2 -> stearidonic acid + A + 2 H2O [D'Andrea 2002]; octadeca-9,12-dienoic acid + AH2 + O2 -> gamma-linolenic acid + A + H2O [D'Andrea 2002]; octadecanoate + AH2 + O2 -> ? + A + H2O [D'Andrea 2002]

References:
[Browse 1981] Browse, J.A.; Slack, C.R. Catalase stimulates linoleate desaturase activity in microsomes from developing linseed cotyledons (1981), FEBS Lett., 131, 111-114.
[Griffiths 1988] Griffiths, G.; Stobart, A.K.; Stymne, S. DELTA 6- and DELTA 12-desaturase activities and phosphatidic acid formation in microsomal preparations from the developing cotyledons of common borage (Borago officinalis) (1988), Biochem. J., 252, 641-647.
[Norman 1991] Norman, H.A.; Pillai, P.; St.John, J.B. In vitro desaturation of monogalactosyldiacylglycerol and phosphatidylcholine molecular species by chloroplast homogenates (1991), Phytochemistry, 30, 2217-2222.
[Williard 2001] Williard, D.E.; Nwankwo, J.O.; Kaduce, T.L.; Harmon, S.D.; Irons, M.; Moser, H.W.; Raymond, G.V.; Spector, A.A. Identification of a fatty acid DELTA6-desaturase deficiency in human skin fibroblasts (2001), J. Lipid Res., 42, 501-508.
[D'Andrea 2002] D'Andrea, S.; Guillou, H.; Jan, S.; Catheline, D.; Thibault, J.N.; Bouriel, M.; Rioux, V.; Legrand, P. The same rat DELTA6-desaturase not only acts on 18- but also on 24-carbon fatty acids in very-long-chain polyunsaturated fatty acid biosynthesis (2002), Biochem. J., 364, 49-55.
[Domergue 2005] Domergue, F.; Abbadi, A.; Zahringer, U.; Moreau, H.; Heinz, E. In vivo characterization of the first acyl-CoA DELTA6-desaturase from a member of the plant kingdom, the microalga Ostreococcus tauri (2005), Biochem. J., 389, 483-490.
[Zheng 2004] Zheng, X.; Seiliez, I.; Hastings, N.; Tocher, D.R.; Panserat, S.; Dickson, C.A.; Bergot, P.; Teale, A.J. Characterization and comparison of fatty acyl DELTA6 desaturase cDNAs from freshwater and marine teleost fish species (2004), Comp. Biochem. Physiol. B, 139, 269-279.
[Sayanova 2003] Sayanova, O.V.; Beaudoin, F.; Michaelson, L.V.; Shewry, P.R.; Napier, J.A. Identification of primula fatty acid DELTA6-desaturases with n-3 substrate preferences (2003), FEBS Lett., 542, 100-104.
[Na-Ranong 2005] Na-Ranong, S.; Laoteng, K.; Kittakoop, P.; Tantichareon, M.; Cheevadhanarak, S. Substrate specificity and preference of DELTA6-desaturase of Mucor rouxii (2005), FEBS Lett., 579, 2744-2748.
[Wang 2007] Wang, D.; Li, M.; Wei, D.; Cai, Y.; Zhang, Y.; Xing, L. Identification and functional characterization of the DELTA 6-fatty acid desaturase gene from Thamnidium elegans (2007), J. Eukaryot. Microbiol., 54, 110-117.
[Eckert 2006] Eckert, H.; La Vallee, B.; Schweiger, B.J.; Kinney, A.J.; Cahoon, E.B.; Clemente, T. Co-expression of the borage DELTA6 desaturase and the Arabidopsis DELTA15 desaturase results in high accumulation of stearidonic acid in the seeds of transgenic soybean (2006), Planta, 224, 1050-1057.
[Wan 2009] Wan, X.; Zhang, Y.; Wang, P.; Huang, F.; Chen, H.; Jiang, M. Production of gamma-linolenic acid in Pichia pastoris by expression of a Delta-6 desaturase gene from Cunninghamella echinulata (2009), J. Microbiol. Biotechnol., 19, 1098-1102.
[Vagner 2011] Vagner, M.; Santigosa, E. Characterization and modulation of gene expression and enzymatic activity of DELTA-6 desaturase in teleosts: A review (2011), Aquaculture, 315, 131-143.
[Santigosa 2011] Santigosa, E.; Geay, F.; Tonon, T.; Le Delliou, H.; Kuhl, H.; Reinhardt, R.; Corcos, L.; Cahu, C.; Zambonino-Infante, J.L.; Mazurais, D. Cloning, tissue expression analysis, and functional characterization of two DELTA6-desaturase variants of sea bass (Dicentrarchus labrax L.) (2011), Mar. Biotechnol., 13, 22-31.
[Huang 2010] Huang, S.; Liu, R.; Niu, Y.; Hasi, A. Cloning and functional characterization of a fatty acid DELTA6-desaturase from Oenothera biennis: Production of alpha-linolenic acid by heterologous expression in Saccharomyces cerevisiae (2010), Russ. J. Plant Physiol., 57, 568-573.
[Chen 2011] Chen, Q.; Nimal, J.; Li, W.; Liu, X.; Cao, W. Delta-6 desaturase from borage converts linoleic acid to gamma-linolenic acid in HEK293 cells (2011), Biochem. Biophys. Res. Commun., 410, 484-488.
[Tanomman 2013] Tanomman, S.; Ketudat-Cairns, M.; Jangprai, A.; Boonanuntanasarn, S. Characterization of fatty acid delta-6 desaturase gene in Nile tilapia and heterogenous expression in Saccharomyces cerevisiae (2013), Comp. Biochem. Physiol. B, 166, 148-156.
[Kim 2013b] Kim, S.H.; Roh, K.H.; Kim, J.B.; Kim, K.S.; Kim, N.S.; Kim, H.U.; Lee, K.R.; Park, J.S.; Kim, J.B. Isolation and functional characterization of a delta 6-desaturase gene from the pike eel (Muraenesox cinereus) (2013), J. Microbiol., 51, 807-813.
[Sayanova 2012] Sayanova, O.; Ruiz-Lopez, N.; Haslam, R.P.; Napier, J.A. The role of DELTA6-desaturase acyl-carrier specificity in the efficient synthesis of long-chain polyunsaturated fatty acids in transgenic plants (2012), Plant Biotechnol. J., 10, 195-206.
[Shokri 2014] Shokri, E.; Nematzadeh, G.; Zolala, J.; Nasiri, N.; Kazemi-Tabar, S.; Hosseinpour-Azad, N. Delta-6 desaturase makes a different fatty acid profile of seed oil in Iranian borage (Echium amoenum Fisch. and Mey.) (2014), Acta Physiol. Plant., 36, 2413-2418 .
[Jiang 2017] Jiang, X.; Liu, H.; Niu, Y.; Qi, F.; Zhang, M.; Huang, J. Functional identification and regulatory analysis of DELTA6-fatty acid desaturase from the oleaginous fungus Mucor sp. EIM-10 (2017), Biotechnol. Lett., 39, 453-461 .
[Geay 2016] Geay, F.; Tinti, E.; Mellery, J.; Michaux, C.; Larondelle, Y.; Perpete, E.; Kestemont, P. Cloning and functional characterization of DELTA6 fatty acid desaturase (FADS2) in Eurasian perch (Perca fluviatilis) (2016), Comp. Biochem. Physiol. B, 191, 112-125 .
[Lopez-Vicario 2014] Lopez-Vicario, C.; Gonzalez-Periz, A.; Rius, B.; Moran-Salvador, E.; Garcia-Alonso, V.; Lozano, J.; Bataller, R.; Cofan, M.; Kang, J.; Arroyo, V.; Claria, J.; Titos, E. Molecular interplay between DELTA5/DELTA6 desaturases and long-chain fatty acids in the pathogenesis of non-alcoholic steatohepatitis (2014), Gut, 63, 344-355 .
[Shi 2015] Shi, H.; Chen, H.; Gu, Z.; Song, Y.; Zhang, H.; Chen, W.; Chen, Y.Q. Molecular mechanism of substrate specificity for delta 6 desaturase from Mortierella alpina and Micromonas pusilla (2015), J. Lipid Res., 56, 2309-2321 .
[Shi 2016] Shi, H.; Chen, H.; Gu, Z.; Zhang, H.; Chen, W.; Chen, Y.Q. Application of a delta-6 desaturase with alpha-linolenic acid preference on eicosapentaenoic acid production in Mortierella alpina (2016), Microb. Cell Fact., 15, 117 .